# Akr1b7, aldo-keto reductase family 1, member B7 (Mus musculus)

Lipid-related gene in the LIPID MAPS Proteome Database (LMP001757). Gene ID 11997. UniProt P21300.

Synonyms: AR; Avdp; MVDP
Alternate names: aldose reductase-related protein 1; aldehyde reductase; androgen regulated vas deferens protein; vas deferens androgen-dependent protein
Map Location: 6 B1 6 14.95 cM
EC Number: 1.1.1.21
Catalytic Activity: Alditol + NAD(P)(+) = aldose + NAD(P)H.
Function: Reduces a broad range of aliphatic and aromatic aldehydes to the corresponding alcohols. May play a role in the metabolism of xenobiotic aromatic aldehydes (By similarity). The role of MVDP in sperm maturation and storage may be related to its potential capacity to produce fructose, or MVDP may play an osmoregulatory role by producing sorbitol. {ECO:0000250}.
Induction: Castration resulted in a marked decrease in the level of the mRNA coding for the protein, whereas administration of testosterone to castrated males resulted in a marked increase.
Similarity: Belongs to the aldo/keto reductase family. {ECO:0000305}.
Subcellular Location: Cytoplasm {ECO:0000250}.
Subunit: Monomer. {ECO:0000250}.
KEGG pathways: Glycerolipid metabolism; Metabolic pathways; Pentose and glucuronate interconversions
Reactome pathways: Retinoid metabolism and transport
GO function: alditol:NADP+ 1-oxidoreductase activity (IEA)
GO process: cellular lipid metabolic process (TAS)
GO component: mitochondrion (IDA)
Domains: Aldo/keto reductase; Aldo/keto reductase subgroup; Aldo/keto reductase, conserved site; NADP-dependent oxidoreductase domain